A KEGG ortholog group

Pathways:
Ubiquitin mediated proteolysis (map04120)
Parkinson disease (map05012)
Pathways of neurodegeneration - multiple diseases (map05022)

Functional classification:
KEGG Orthology (KO) > Brite Hierarchies > Protein families: genetic information processing > Ubiquitin system
Enzymes > 6. Ligases > 6.2  Forming carbon-sulfur bonds > 6.2.1  Acid-thiol ligases > 6.2.1.45  E1 ubiquitin-activating enzyme
Ubiquitin system > Ubiquitin-activating enzymes (E1) > UBL-activating enzymes

Name of this ortholog: ubiquitin-activating enzyme E1-like
KEGG ortholog K10698
Symbol: UBE1L, UBA7
EC: 6.2.1.45

Genes in model organisms:
Homo sapiens (human): UBA7
Mus musculus (house mouse): Uba7
Rattus norvegicus (rat): Uba7

References:
Yin X et al. Deficiency of a potential 3p21.3 tumor suppressor gene UBE1L (UBA7) does not accelerate lung cancer development in K-rasLA2 mice. Lung Cancer 63:194-200 (2009) doi:10.1016/j.lungcan.2008.05.009
Lenschow DJ et al. Identification of interferon-stimulated gene 15 as an antiviral molecule during Sindbis virus infection in vivo. J Virol 79:13974-83 (2005) doi:10.1128/JVI.79.22.13974-13983.2005
